# non-specific protein-tyrosine kinase
EC 2.7.10.2
Class: Transferases > Transferring phosphorus-containing groups > Protein-tyrosine kinases
Systematic name: ATP:[protein]-L-tyrosine O-phosphotransferase (non-specific)
Also called: ABL; ABL1; ABL2; ABLL; ACK1; ACK2; AGMX1; ARG; ATK; ATP:protein-tyrosine O-phosphotransferase (ambiguous); BLK; Bmk; BMX; BRK; Bruton's tyrosine kinase; Bsk; BTK; BTKL; CAKb; Cdgip; CHK; CSK; CTK; CYL; cytoplasmic protein tyrosine kinase; EMT; ETK; Fadk; FAK; FAK2; FER; Fert1/2; FES; FGR; focal adhesion kinase; FPS; FRK; FYN; HCK; HCTK; HYL; IMD1; ITK; IYK; JAK1; JAK2; JAK3; Janus kinase 1; Janus kinase 2; Janus kinase 3; JTK1; JTK9; L-JAK; LCK; LSK; LYN; MATK; Ntk; p60c-src protein tyrosine kinase; PKB; protein-tyrosine kinase (ambiguous); PSCTK; PSCTK1; PSCTK2; PSCTK4; PSCTK5; PTK2; PTK2B; PTK6; PYK2; RAFTK; RAK; Rlk; Sik; SLK; SRC; SRC2; SRK; SRM; SRMS; STD; SYK; SYN; Tck; TEC; TNK1; Tsk; TXK; TYK2; TYK3; YES1; YK2; ZAP70

Reaction
- ATP + a [protein]-L-tyrosine = ADP + a [protein]-L-tyrosine phosphate

Reactions in KEGG
- ATP + Protein tyrosine <=> ADP + Protein tyrosine phosphate (R02584)

Substrates
- ATP; [protein]-L-tyrosine

Products
- ADP; [protein]-L-tyrosine phosphate

Comment
- Unlike EC 2.7.10.1, receptor protein-tyrosine kinase, this protein-tyrosine kinase does not have a transmembrane domain. In the human genome, 32 non-specific protein-tyrosine kinases have been identified and these can be divided into ten families [1].

Orthologs
- megakaryocyte-associated tyrosine kinase (MATK, K08888): human MATK
- activated CDC42 kinase 1 (TNK2, ACK1, K08886): human TNK2
- non-specific protein-tyrosine kinase (K08253)
- tyrosine-protein kinase Srms (SRMS, K08895): human SRMS
- tyrosine-protein kinase TXK (TXK, RLK, K08016): human TXK
- tyrosine-protein kinase Fer (FER, TYK3, K08889): human FER
- focal adhesion kinase 2 (PTK2B, FAK2, K05871): human PTK2B
- tyrosine-protein kinase Fes/Fps (FES, FPS, K07527): human FES
- RSV tyrosine-protein kinase transforming protein Src (src, K23453)
- IL2-inducible T-cell kinase (ITK, K07363): human ITK
- non-receptor tyrosine-protein kinase TYK2 (TYK2, K11219): human TYK2
- proto-oncogene tyrosine-protein kinase YRK (YRK, K17511)
- tyrosine-protein kinase shark (SHARK, K17512)
- Janus kinase 2 (JAK2, K04447): human JAK2
- Bruton agammaglobulinemia tyrosine kinase (BTK, K07370): human BTK
- extracellular tyrosine-protein kinase PKDCC  (PKDCC, K17548): human PKDCC
- protein tyrosine kinase 6 (PTK6, BRK, K08894): human PTK6
- B lymphoid tyrosine kinase (BLK, K08890): human BLK
- Janus kinase 3 (JAK3, K11218): human JAK3
- tyrosine-protein kinase Fyn (FYN, K05703): human FYN
- tyrosine-protein kinase ZAP-70 (ZAP70, K07360): human ZAP70
- pseudopodium-enriched atypical kinase 1 (PEAK1, SGK269, K17538): human PEAK1
- non-receptor tyrosine-protein kinase TNK1 (TNK1, K08885): human TNK1
- tyrosine-protein kinase Tec (TEC, K07364): human TEC
- hemopoietic cell kinase (HCK, K08893): human HCK
- Janus kinase 1 (JAK1, K11217): human JAK1
- spleen tyrosine kinase (SYK, K05855): human SYK
- focal adhesion kinase 1 (PTK2, FAK, K05725): human PTK2
- lymphocyte cell-specific protein tyrosine kinase (LCK, K05856): human LCK
- fyn-related kinase (FRK, PTK5, K08892): human FRK
- tyrosine-protein kinase Fgr (FGR, SRC2, K08891): human FGR
- abelson tyrosine-protein kinase 1 (ABL1, K06619): human ABL1
- tyrosine-protein kinase Yes (YES1, K05705): human YES1
- abelson tyrosine-protein kinase 2 (ABL2, K08887): human ABL2
- tyrosine-protein kinase Lyn (LYN, K05854): human LYN
- tyrosine-protein kinase STYK1 (STYK1, K17510): human STYK1
- cytoplasmic tyrosine-protein kinase BMX (BMX, ETK, K08896): human BMX
- tyrosine-protein kinase SgK223 (SGK223, K17537): human PRAG1
- tyrosine-protein kinase Src (SRC, K05704): human SRC

History
- EC 2.7.10.2 created 1984 as EC 2.7.1.112, part transferred 2005 to EC 2.7.10.2

References
- Robinson DR et al. The protein tyrosine kinase family of the human genome. Oncogene 19:5548-57 (2000) PMID:11114734
- Roskoski R Jr. Src protein-tyrosine kinase structure and regulation. Biochem Biophys Res Commun 324:1155-64 (2004) PMID:15504335
